Enzyme: PPP2R2A
Organism: Homo sapiens
Modification: dephosphorylation
Protein name: Serine/threonine-protein phosphatase 2A 55 kDa regulatory subunit B alpha isoform

Substrates and sites (the sources may list a subunit or partner of the modifying enzyme):
- AKT1: Thr308 [HPRD, SIGNOR; PMID 12637511, 15367694, 18042541, 18160256]
- DCK: Ser74 [SIGNOR; PMID 24462681]
- MASTL: Thr194 [SIGNOR; PMID 24391510]
- PPME1: Ser15 [SIGNOR; PMID 24841198]
- RAF1: Ser259 [SIGNOR; PMID 16239230]